Combined metformin-salicylate treatment provides improved anti-tumor activity and enhanced radiotherapy response in prostate cancer; drug synergy at clinically relevant doses
Combined metformin-salicylate treatment provides improved anti-tumor activity and enhanced radiotherapy response in prostate cancer; drug synergy at clinically relevant doses. Evangelia E. Tsakiridis, et al. Transl Oncol. 2021 Nov;14(11):101209. PMC8411238, F6

Model of the mechanism of action of metformin (MET) and salicylate (SAL) in combination with radiotherapy. The results of this work suggest that MET and SAL block mitochondria OxPhos, reduce oxygen consumption and increase extracellular acidification leading to activation of AMPK and induction of downstream pathways. The MET + SAL combination suppresses more effectively lipogenesis and the Raptor-mTOR pathway, mediating an effective blockade of the protein synthesis regulators p70s6k and 4EBP1 and elimination of HIF1α levels. MET + SAL synergize with radiotherapy to provide improved suppression of tumor growth. Created with BioRender.com.

Possible Homo sapiens genes, matched automatically to the figure's text: HIF1A, TSC2, MTOR
